The bHLH-PAS Transcription Factor Dysfusion Regulates Tarsal Joint Formation
The bHLH-PAS Transcription Factor Dysfusion Regulates Tarsal Joint Formation in Response to Notch Activity during Drosophila Leg Development. Sergio Córdoba, et al. PLoS Genet. 2014 Oct;10(10):e1004621. PMC4199481, F8

(A) Schematic representation of a tarsal joint of a dys640 wild type (left) and dys640Su(H)-1+2 where the two Su(H) binding sites are mutated (right). See text for description. (B) Model for tarsal joint formation. Blue and brown arrowheads mark proximal and distal joints, respectively. In a tarsal joint, Notch ligands Dl and Ser (blue) activate the Notch pathway in the distal adjacent cells. Notch, in turn, activates dys expression, which regulates the high levels of P-Mad observed in the joint. Dys also controls the expression of the pro-apoptotic genes rpr and hid and the RhoGTPases modulators RhoGef2 and RhoGap71E. The sharp boundary of Dpp signaling also regulates rpr expression via JNK pathway activation. The expression domains of E(spl)mβ, dys, rpr, hid, RhoGef2 and RhoGap71E are indicated.

Automatic matches of the figure's words to Drosophila melanogaster gene names (unchecked): Coa, Su(H), Cor, Dys, nkd, hid, rpr, RhoGEF2, RhoGAP71E, lili
